Reaction: 2,3-diketogulonate (CHEBI:57441) + NADH(2-) (CHEBI:57945) + hydron (CHEBI:15378) => 3-dehydro-L-gulonate (CHEBI:57655) + NAD(1-) (CHEBI:57540)

Catalytic residues:
- His44 (His44 in PDB 1s20 chain A, CATH 1.10.1530.10): proton acceptor, proton donor

Mechanism proposal 1 (rating 2 of 3): His 44 protonates the oxygen attached to C2 of the substrate. NADH is the source of a hydride, which nucleophilically attacks C2 of the substrate to give the product, and NAD+. The proposed mechanism is based on the crystal structure only.
Step 1. The protonated form of the His44 side chain acts as a general acid catalyst and polarises the C-2 carbonyl of the substrate. This facilitates the hydride transfer from NADH to C-2 of the substrate.
Step 2. In an inferred reaction step His44 is reprotonated to regenerate the native state of the enzyme.
Chemical components: bimolecular nucleophilic addition, inferred reaction step, overall product formed, native state of enzyme regenerated, hydride transfer, overall reactant used, aromatic unimolecular elimination by the conjugate base, proton transfer
References: (PMID:14718529); (PMID:11741871)

The enzyme is 3-dehydro-L-gulonate 2-dehydrogenase (EC 1.1.1.130), M-CSA entry 765. Reference protein: dlgD (P37672) of Escherichia coli (strain K12).
2,3-Diketo-L-gulonate reductase (yiaK) is from Escherichia coli. It is the first gene in a nine-gene sequence operon, which is believed to be required for the utilisation of rare sugars for growth. YiaK catalyses the reduction of 2,3-diketo-L-gulonate (DKG) in the presence of NADH to give 3-keto-L-gulonate.
